Pathway figure: Anti-cancer immune responses to DNA damage response inhibitors: Molecular mechanisms and progress toward clinical translation
Paper: Anti-cancer immune responses to DNA damage response inhibitors: Molecular mechanisms and progress toward clinical translation. Lindsey Carlsen, et al. Front Oncol. 2022;12:998388. PMC9583871, F1
Candidate Homo sapiens genes, from OCR of the figure and alias matching: CDK1, CDC25C, ATR, WEE1, CDC25A, CDK2, STAT1, TNF, STAT6, IRF1, IRF7, IRF5, ATM, CGAS, TBK1, IRF3, H2AX, TRAF6, XRCC4, LIG4, CD4

Caption: Mechanism of immune activation by inhibition of DNA damage repair proteins. PARP, ATR, CHK1/2, WEE1, ATM, and DNA-PK play roles in DNA repair pathways including base excision repair (BER), nucleotide excision repair (NER), homologous recombination (HR), and non-homologous end joining (NHEJ) to induce cell cycle arrest, apoptosis, senescence, and/or DNA repair. Inhibition of DNA damage repair proteins (red inhibitor lines) results in cell cycle progression, unrepaired DNA damage, and accumulation of cytosolic micronuclei that contain fragments of DNA (). This results in activation of the STAT1 (, ), cGAS/STING (), and TRAIL pathways as well as direct activation of immune cells (, ) to induce an anti-tumor immune response. The STAT1 pathway induces IFN-γ, which can increase levels of death receptor ligands including TRAIL (), FasL (), and TNF (). The cGAS/STING pathway induces an IFN-I response, which also contributes to increased levels of death receptor ligands (–) as well as contributes directly to anti-tumor immunity (). Created in BioRender.com.
